A compound

## Properties
* Formula: C21H24F3N3S
* Exact mass: 407.1643
* Mol weight: 407.50

This compound is Trifluoperazine.
KEGG compound C07168

## Comment
* Same as: D08636

## Cross-references
* CAS: 117-89-5
* PubChem: 9377
* ChEBI: 45951
* PDB-CCD: TFP[PDBj]
* NIKKAJI: J5.293K
